Pathway figure: Downregulation of the Canonical WNT Signaling Pathway by TGFB1 Inhibits Photoreceptor Differentiation of Adult Human Müller Glia with Stem Cell Characteristics
Paper: Downregulation of the Canonical WNT Signaling Pathway by TGFβ1 Inhibits Photoreceptor Differentiation of Adult Human Müller Glia with Stem Cell Characteristics. Angshumonik Angbohang, et al. Stem Cells Dev. 2016 Jan 1;25(1):1-12. PMC4692127, F8
Text mining of the figure suggests these Homo sapiens genes: IGF1, WNT2B, CTNNB1, DKK1, WNT5B

Caption: TGFβ1 inhibits the canonical Wnt signaling pathway necessary for the photoreceptor differentiation of hMSC in vitro. Schematic illustration summarizing the interactions of FTRI, WNT2B, WNT5B, TGFβ1, and DKK1 in hMSC. FTRI, which induces photoreceptor differentiation of hMSC, activated the canonical Wnt signaling pathway in these cells. Addition of TGFβ1 to cells cultured with FTRI caused inhibition of the canonical Wnt signaling and consequently inhibited the photoreceptor differentiation of hMSC in vitro.
